Pathway figure: Anticancer mechanisms of ginkgetin (GK)
Paper: Ginkgetin: A Promising Multitarget Agent for Diverse Diseases. Zhitong Sun, et al. Biomolecules. 2026 Apr;16(4). PMC13113499, F3
Possible Homo sapiens genes, matched automatically to the figure's text: STAT3, JAK2, SLC7A11, GPX4

Caption: Anticancer mechanisms of ginkgetin (GK). GK suppresses tumor cell proliferation, survival, migration and invasiveness by inhibiting oncogenic signaling pathways, including JAK2/STAT3, MAPK and FAK/STAT3/AKT. Meanwhile, GK triggers mitochondrial-dependent apoptosis through modulation of Bcl-2 family proteins and activation of caspases. Moreover, GK enhances the anticancer efficacy of cisplatin by promoting ferroptosis via suppression of the Nrf2/SLC7A11/GPX4 axis, thereby enhancing chemosensitivity and overcoming drug resistance. Created with BioRender. Sun, Z. (2026) https://app.biorender.com/illustrations/696f4198a93f5e17600f3c3a?slideId=f83d8a3d-b04f-4cfd-8f2c-3d76a99bbc30 (accessed on 20 March 2026)
